1-Pyrroline-2-carboxylate
KEGG compound C03564
Also called: 1-Pyrroline-2-carboxylic acid; Delta1-Pyrroline 2-carboxylate; 1-Pyrroline 2-carboxylate

Properties:
* Formula: C5H7NO2
* Exact mass: 113.0477
* Mol weight: 113.11

Reactions:
* L-Proline + NAD+ <=> 1-Pyrroline-2-carboxylate + NADH + H+ (R01246, EC 1.5.1.1, 1.5.1.49)
* L-Proline + NADP+ <=> 1-Pyrroline-2-carboxylate + NADPH + H+ (R01249, EC 1.5.1.1, 1.5.1.21)
* D-Proline + Oxygen <=> 1-Pyrroline-2-carboxylate + Hydrogen peroxide (R02894, EC 1.4.3.3)
* 5-Amino-2-oxopentanoic acid <=> 1-Pyrroline-2-carboxylate + H2O (R03249)
* trans-3-Hydroxy-L-proline <=> 1-Pyrroline-2-carboxylate + H2O (R04374, EC 4.2.1.77)
* D-Proline + Acceptor <=> 1-Pyrroline-2-carboxylate + Reduced acceptor (R09496, EC 1.5.99.13)
* cis-3-Hydroxy-L-proline <=> 1-Pyrroline-2-carboxylate + H2O (R11625, EC 4.2.1.171)

Pathways:
* Arginine and proline metabolism (map00330)
* D-Amino acid metabolism (map00470)
* Metabolic pathways (map01100)

Cross-references:
* CAS: 2139-03-9
* PubChem: 6356
* ChEBI: 17425 36761
* PDB-CCD: 2PC[PDBj]
* J-GLOBAL: J626.050K
